Regulator: BDKRB2
Type: protein
Organism: Homo sapiens
Identifier: P30411
Protein name: B2 bradykinin receptor

Targets:
- BDKRB2 up-regulates Vascular_Permeability (phenotype) (indirect). PMID 28966616
- BDKRB2 up-regulates the activity of GNA11 by binding. PMID 35302493
- BDKRB2 up-regulates the activity of GNA12 by binding. PMID 35302493, PMID 31160049
- BDKRB2 up-regulates the activity of GNA13 by binding. PMID 37742189, PMID 35302493, PMID 31160049
- BDKRB2 up-regulates the activity of GNA14 by binding. PMID 31160049, PMID 35302493
- BDKRB2 up-regulates the activity of GNA15 by binding. PMID 37742189, PMID 35302493, PMID 31160049
- BDKRB2 up-regulates the activity of GNAI1 by binding. PMID 31160049, PMID 35302493
- BDKRB2 up-regulates the activity of GNAI2 by binding. PMID 35302493
- BDKRB2 up-regulates the activity of GNAI3 by binding. PMID 31160049
- BDKRB2 up-regulates the activity of GNAO1 by binding. PMID 31160049, PMID 37742189, PMID 35302493
- BDKRB2 up-regulates the activity of GNAQ by binding. PMID 31160049, PMID 37742189, PMID 35302493
- BDKRB2 up-regulates the activity of GNAZ by binding. PMID 35302493